SynGO synapse annotation of Rpl27a
Organism: Mus musculus
Type: Gene Ontology causal activity model
Rationale: 14/5/2018 Pim rule: NAS_CPLX_1 rationale: Polyribosomes are present in dendritic spines (PMID:12165474, electron microscopy). RL27A is a generally accepted constituent of the ribosome. No functions of RL27A are known independent from the ribosomal complex. Inference to term 'ribosome (GO:0005840)' part_of 'postsynapse (GO:0098794)' is trivial. C_ref CC: PMID:12165474 (dendritic spine head) P_inf CC: SynGO ID #3163 P_inf CC additional: - Bayes et al.(2012), PMID:23071613, TableS1, prep:psd - Distler et al.(2014), PMID:25211037, Table S1, prep:synapse Complex membership: RL27A protein is a fixed member of the 60S ribosomal subunit complex. - Shown in crystal structure (PMID:28138070, see Fig.1, name: uL15) - GO annotations to 'structural constituent of ribosome' (ISO and IEA). Experimental description: "In-depth protein profiling of the postsynaptic density from mouse hippocampus using data-independent acquisition proteomics."

Annotated activities:
1. activity of Rpl27a [author statement without traceable support: PMID 25211037]
   occurs in: ribosome (part of postsynapse) [PMID 25211037]

Gene products: Rpl27a